Ortholog: tankyrase
KEGG ortholog K10799
Symbol: TNKS
EC: 2.4.2.30

Functional classification:
  KEGG Orthology (KO) > Brite Hierarchies > Protein families: genetic information processing > DNA replication proteins
  KEGG Orthology (KO) > Brite Hierarchies > Protein families: genetic information processing > Chromosome and associated proteins
  Enzymes > 2. Transferases > 2.4  Glycosyltransferases > 2.4.2  Pentosyltransferases > 2.4.2.30  NAD+ ADP-ribosyltransferase
  DNA replication proteins > Eukaryotic type > DNA Replication Termination Factors > Other termination factors
  Chromosome and associated proteins > Eukaryotic type > Centrosome formation proteins > Pericentriolar materials (PCM) > Other PCM proteins

Genes in model organisms:
  Homo sapiens (human): TNKS2, TNKS
  Mus musculus (house mouse): Tnks, Tnks2
  Drosophila melanogaster (fruit fly): Tnks
  Rattus norvegicus (rat): Tnks, Tnks2
  Danio rerio (zebrafish): tnksa, tnksb

Cross-references:
  GO: 0003950

References:
  Huang SM et al. Tankyrase inhibition stabilizes axin and antagonizes Wnt signalling. Nature 461:614-20 (2009) doi:10.1038/nature08356
